EC 3.2.1.169: protein O-GlcNAcase (BRENDA) (part 4 of 4)
Reaction: [protein]-3-O-(N-acetyl-beta-D-glucosaminyl)-L-serine + H2O = [protein]-L-serine + N-acetyl-D-glucosamine

Temperature range:
- 4-37 °C (most active at 37°C, and less active at room temperature, and very little activity at 4°C); Rattus norvegicus [Dong 1994]

pI:
- 5.7; Rattus norvegicus [Dong 1994]

pH stability:
- 4.5 (enzyme is unstable below pH 4.5); Rattus norvegicus [Dong 1994]

Thermal stability:
- 20-37 °C (enzyme loses activity very fast (within 5 min) at 57°C, stable at 37°C and room temperature); Rattus norvegicus [Dong 1994]

Crystal structure:
- enzyme in apo and inhibited states, hanging drop vapor diffusion method; Homo sapiens [Elsen 2017]
- mutant enzyme D175N in complex with alpha-crystallin B, TAB1 protein, ELK1 protein or lamin B1, hanging drop vapor diffusion method, using 0.032 M ammonium citrate tribasic (pH 7.0), 0.02M MES monohydrate, 0.128 M potassium thiocyanate, 0.016M imidazole, 0.002 M zinc sulfate heptahydrate, 12.8% (w/v) polyethylene glycol 3350, 3.2% (w/v) polyethylene glycol monomethyl ether 2000, and 5% (w/v) polyethylene glycol monomethyl ether 550; Homo sapiens [Li 2017]
- significant sequence homology to the human O-GlcNAcase N-terminus; Clostridium perfringens [Rao 2006]
- sitting drop vapor diffusion method, using 0.175 M CdSO4 and 0.1 M sodium acetate at pH 7.5; Clostridium perfringens [Borodkin 2018]
- visualization of the reaction coordinate of O-GlcNAc hydrolases; Bacteroides thetaiotaomicron [He 2010]
- X-ray crystal structure of BtGH84 in complex with the inhibitor NAG-thiazoline. Hanging drop vapor diffusion method; Bacteroides thetaiotaomicron [Dennis 2006]
- X-ray crystallography; Bacteroides thetaiotaomicron [He 2009]

Cloning:
- cloned and overexpressed in Escherichia coli; Clostridium perfringens [Rao 2006]
- construction of a pUC118-pTM hybrid expression vector containing the full length and splice variant mouse NCOAT; Mus musculus [Toleman 2006]
- expressed in Escherichia coli; Homo sapiens [Cetinbas 2006]
- expressed in Escherichia coli BL21; Homo sapiens [Dorfmueller 2009, Lee 2006]
- expressed in Escherichia coli BL21 (DE3) pLysS cells; Clostridium perfringens [Mariappa 2015]
- expressed in Escherichia coli BL21(DE3) cells; Homo sapiens, Corynebacterium pseudotuberculosis [Chen 2018, Shadnezhad 2016]
- expressed in Escherichia coli BL21(DE3)-Gold cells; Clostridium perfringens [Borodkin 2018]
- expressed in Escherichia coli BL21-Gold (DE3) pLyssS cells; Drosophila melanogaster [Selvan 2017]
- expressed in Escherichia coli Rosetta (DE3) cells; Homo sapiens [Li 2017]
- O-GlcNAcase and its splice variant (v-O-GlcNAcase) expressed in Escherichia coli; Homo sapiens [Kim 2006]
- overexpress human O-GlcNAcase as a fusion protein with thioredoxin in an Escherichia coli expression system; Homo sapiens [Wells 2002]
- soluble BtGH84 is expressed in the cytoplasm of Escherichia coli; Bacteroides thetaiotaomicron [Dennis 2006]
- the N-terminal His6-tagged recombinant BtGH84 protein is expressed; Bacteroides thetaiotaomicron [He 2009]

Purification:
- affinity chromatography using nickel-affinity chromatography followed by gel filtration; Bacteroides thetaiotaomicron [Dennis 2006]
- glutathione affinity chromatography; Clostridium perfringens [Rao 2006]
- glutathione Sepharose column chromatography and Superdex S200 gel filtration; Clostridium perfringens [Mariappa 2015]
- His Trap column chromatography; Drosophila melanogaster [Selvan 2017]
- IMAC Sepharose column chromatography, Hi-Trap QFF column chromatography, and Superdex 200 gel filtration; Clostridium perfringens [Borodkin 2018]
- Ni-NTA resin column chromatography and Superdex S200 gel filtration; Homo sapiens [Li 2017]
- Ni-Sepharose column chromatography; Homo sapiens [Elsen 2017]
- Ni2+-affinity chromotography; Homo sapiens [Cetinbas 2006]
- nickel affinity chromatography; Chlorocebus aethiops [Gao 2001]
- nickel-affinity and ion-exchange chromatography; Homo sapiens [Wells 2002]
- on a nickel column via the His6-tag; Homo sapiens [Kim 2006]
- over 22000fold, gel filtration chromatography; Rattus norvegicus [Dong 1994]
- the N-terminal His6-tagged recombinant BtGH84 protein is purified; Bacteroides thetaiotaomicron [He 2009]

Application:
- medicine (the enzyme is a drug target for the treatment of Alzheimer's and cardiovascular disease); Homo sapiens, Clostridium perfringens [Borodkin 2018]

Names used:
- beta-N-acetylglucosaminidase; Chlorocebus aethiops, Homo sapiens, Cricetulus griseus, Bos taurus [Gao 2001, Wells 2002]
- BtGH84; Bacteroides thetaiotaomicron [He 2010, Dennis 2006]
- BtGH84 (a bacterial homolog to the human enzyme); Bacteroides thetaiotaomicron [He 2009]
- CP40; Corynebacterium pseudotuberculosis [Shadnezhad 2016]
- CpNagJ; Clostridium perfringens [Rao 2006]
- CpOGA; Clostridium perfringens [Dorfmueller 2009]
- cytoplasmic O-GlcNAcase; Rattus norvegicus [Dong 1994]
- endo-beta-N-acetylglucosaminidase; Corynebacterium pseudotuberculosis [Shadnezhad 2016]
- EndoS-like endoglycosidase; Corynebacterium pseudotuberculosis [Shadnezhad 2016]
- glycoside hydrolase O-GlcNAcase; Homo sapiens [Greig 2009]
- hexosaminidase; Rattus norvegicus [Ngoh 2009]
- hOGA; Homo sapiens [Dorfmueller 2009]
- mNCOAT; Mus musculus [Toleman 2006]
- NagJ; Clostridium perfringens [Rao 2006]
- NCOAT (bifunctional nucleo-cytoplasmic protein with both O-GlcNAcase and histone acetyltransferase domains); Mus musculus [Toleman 2006]
- neutral hexosaminidase C; Homo sapiens [Gao 2001]
- neutral O-GlcNAcase; Rattus norvegicus [Dong 1994]
- O-GlcNAc hydrolase; Bacteroides thetaiotaomicron, Homo sapiens, Drosophila melanogaster [He 2010, Elsen 2017, Selvan 2017]
- O-GlcNAc selective N-acetyl-beta-D-glucosaminidase; Rattus norvegicus [Dong 1994]
- O-GlcNAc specific beta-N-acetylglucosaminidase; Homo sapiens [Kim 2006]
- O-GlcNAc-selective N-acetyl-beta-D-glucosaminidase; Homo sapiens [Lee 2006]
- O-GlcNAc-selective-N-acetyl-beta-D-glucosaminidase; Rattus norvegicus [Duran-Reyes 2010]
- O-GlcNAcase; Rattus norvegicus, Homo sapiens, Clostridium perfringens, Mus musculus, Bacteroides thetaiotaomicron, Chlorocebus aethiops, Cricetulus griseus, Bos taurus, Drosophila melanogaster [Ngoh 2009, Dorfmueller 2009, Lee 2006, Cetinbas 2006, Toleman 2006, Macauley 2010, Kim 2006, He 2009, Rao 2006, Macauley 2005a, Greig 2009, He 2010, Gao 2001, Wells 2002, Macauley 2005b, Dennis 2006, Stubbs 2006, Duran-Reyes 2010, Borodkin 2018, Mariappa 2015, Chen 2018, Keembiyehetty 2015, Akan 2016, Selvan 2017, Li 2017]
- O-GlcNAcase (two forms of O-GlcNAcase have been studied, a full-length isoform that is better characterized, and a shorter nuclear-localized variant, arising from failure to splice out one intron); Homo sapiens [Macauley 2009]
- O-linked beta-N-acetyl glucosaminase; Homo sapiens [Li 2017]
- O-linked N-acetylglucosaminase; Mus musculus [Keembiyehetty 2015]
- OGA; Homo sapiens, Clostridium perfringens, Bacteroides thetaiotaomicron, Mus musculus, Drosophila melanogaster [Dorfmueller 2009, Macauley 2010, Rao 2006, Greig 2009, He 2010, Borodkin 2018, Mariappa 2015, Chen 2018, Keembiyehetty 2015, Akan 2016, Elsen 2017, Selvan 2017, Li 2017]
- OGA-FL (full-length form of OGA); Homo sapiens [Macauley 2009]
- OGA-NV (nuclear variant); Homo sapiens [Macauley 2009]

References:
[Ngoh 2009] Ngoh, G.A.; Facundo, H.T.; Hamid, T.; Dillmann, W.; Zachara, N.E.; Jones, S.P. Unique hexosaminidase reduces metabolic survival signal and sensitizes cardiac myocytes to hypoxia/reoxygenation injury (2009), Circ. Res., 104, 41-49.
[Dorfmueller 2009] Dorfmueller, H.C.; Borodkin, V.S.; Schimpl, M.; van Aalten, D.M.F. GlcNAcstatins are nanomolar inhibitors of human O-GlcNAcase inducing cellular hyper-O-GlcNAcylation (2009), Biochem. J., 420, 221-227.
[Lee 2006] Lee, T.N.; Alborn, W.E.; Knierman, M.D.; Konrad, R.J. The diabetogenic antibiotic streptozotocin modifies the tryptic digest pattern for peptides of the enzyme O-GlcNAc-selective N-acetyl-beta-D-glucosaminidase that contain amino acid residues essential for enzymatic activity (2006), Biochem. Pharmacol., 72, 710-718.
[Cetinbas 2006] Cetinbas, N.; Macauley, M.S.; Stubbs, K.A.; Drapala, R.; Vocadlo, D.J. Identification of Asp174 and Asp175 as the Key Catalytic Residues of Human O-GlcNAcase by Functional Analysis of Site-Directed Mutants (2006), Biochemistry, 45, 3835-3844.
[Toleman 2006] Toleman, C.; Paterson, A.J.; Kudlow, J.E. Location and characterization of the O-GlcNAcase active site (2006), Biochim. Biophys. Acta, 1760, 829-839.
[Macauley 2010] Macauley, M.S.; Vocadlo, D.J. Increasing O-GlcNAc levels: An overview of small-molecule inhibitors of O-GlcNAcase (2010), Biochim. Biophys. Acta, 1800, 107-121.
[Kim 2006] Kim, E.J.; Kang, D.O.; Love, D.C.; Hanover, J.A. Enzymatic characterization of O-GlcNAcase isoforms using a fluorogenic GlcNAc substrate (2006), Carbohydr. Res., 341, 971-982.
[Macauley 2009] Macauley, M.S.; Vocadlo, D.J. Enzymatic characterization and inhibition of the nuclear variant of human O-GlcNAcase (2009), Carbohydr. Res., 344, 1079-1084.
[He 2009] He, Y.; Martinez-Fleites, C.; Bubb, A.; Gloster, T.M.; Davies, G.J. Structural insight into the mechanism of streptozotocin inhibition of O-GlcNAcase (2009), Carbohydr. Res., 344, 627-631.
[Rao 2006] Rao, F.V.; Dorfmueller, H.C.; Villa, F.; Allwood, M.; Eggleston, I.M.; van Aalten, D.M. Structural insights into the mechanism and inhibition of eukaryotic O-GlcNAc hydrolysis (2006), EMBO J., 25, 1569-1578.
[Macauley 2005a] Macauley, M.S.; Stubbs, K.A.; Vocadlo, D.J. O-GlcNAcase catalyzes cleavage of thioglycosides without general acid catalysis (2005), J. Am. Chem. Soc., 127, 17202-17203.
[Greig 2009] Greig, I.R.; Macauley, M.S.; Williams, I.H.; Vocadlo, D.J. Probing synergy between two catalytic strategies in the glycoside hydrolase O-GlcNAcase using multiple linear free energy relationships (2009), J. Am. Chem. Soc., 131, 13415-13422.
[He 2010] He, Y.; Macauley, M.S.; Stubbs, K.A.; Vocadlo, D.J.; Davies, G.J. Visualizing the Reaction Coordinate of an O-GlcNAc Hydrolase (2010), J. Am. Chem. Soc., 132, 1807-1809.
[Gao 2001] Gao, Y.; Wells, L.; Comer, F.I.; Parker, G.J.; Hart, G.W. Dynamic O-glycosylation of nuclear and cytosolic proteins: cloning and characterization of a neutral, cytosolic beta-N-acetylglucosaminidase from human brain (2001), J. Biol. Chem., 276, 9838-9845.
[Wells 2002] Wells, L.; Gao, Y.; Mahoney, J.A.; Vosseller, K.; Chen, C.; Rosen, A.; Hart, G.W. Dynamic O-glycosylation of nuclear and cytosolic proteins: further characterization of the nucleocytoplasmic beta-N-acetylglucosaminidase, O-GlcNAcase (2002), J. Biol. Chem., 277, 1755-1761.
[Macauley 2005b] Macauley, M.S.; Whitworth, G.E.; Debowski, A.W.; Chin, D.; Vocadlo, D.J. O-GlcNAcase uses substrate-assisted catalysis: kinetic analysis and development of highly selective mechanism-inspired inhibitors (2005), J. Biol. Chem., 280, 25313-25322.
[Dennis 2006] Dennis, R.J.; Taylor, E.J.; Macauley, M.S.; Stubbs, K.A.; Turkenburg, J.P.; Hart, S.J.; Black, G.N.; Vocadlo, D.J.; Davies, G.J. Structure and mechanism of a bacterial beta -glucosaminidase having O-GlcNAcase activity (2006), Nat. Struct. Mol. Biol., 13, 365-371.
[Stubbs 2006] Stubbs, K.A.; Zhang, N.; Vocadlo, D.J. A divergent synthesis of 2-acyl derivatives of PUGNAc yields selective inhibitors of O-GlcNAcase (2006), Org. Biomol. Chem., 4, 839-845.
[Duran-Reyes 2010] Duran-Reyes, G.; Pascoe-Lira, D.; Garcia-Macedo, R.; Medina-Navarro, R.; Rosales-Torres, A.M.; Vergara-Onofre, M.; Foyo-Niembro, E.; Gutierrez-Rodriguez, M.E.; Garcia-Gutierrez, M.T.; Valladares-Salgado, A.; Kumate, J.; Cruz, M. O-GlcNAc-selective-N-acetyl-beta-D-glucosaminidase activity and mRNA expression in muscle is related to glucosamine-induced insulin resistance (2010), Pharmacology, 85, 121-130.
[Dong 1994] Dong, D.L.; Hart, G.W. Purification and characterization of an O-GlcNAc selective N-acetyl-beta-D-glucosaminidase from rat spleen cytosol (1994), J. Biol. Chem., 269, 19321-19330.
[Borodkin 2018] Borodkin, V.S.; Rafie, K.; Selvan, N.; Aristotelous, T.; Navratilova, I.; Ferenbach, A.T.; van Aalten, D.M.F. O-GlcNAcase fragment discovery with fluorescence polarimetry (2018), ACS Chem. Biol., 13, 1353-1360 .
[Mariappa 2015] Mariappa, D.; Selvan, N.; Borodkin, V.; Alonso, J.; Ferenbach, A.T.; Shepherd, C.; Navratilova, I.H.; van Aalten, D.M.F. A mutant O-GlcNAcase as a probe to reveal global dynamics of protein O-GlcNAcylation during Drosophila embryonic development (2015), Biochem. J., 470, 255-262 .
[Chen 2018] Chen, W.; Shen, S.; Dong, L.; Zhang, J.; Yang, Q. Selective inhibition of beta-N-acetylhexosaminidases by thioglycosyl-naphthalimide hybrid molecules (2018), Bioorg. Med. Chem., 26, 394-400 .
[Shadnezhad 2016] Shadnezhad, A.; Naegeli, A.; Collin, M. CP40 from Corynebacterium pseudotuberculosis is an endo-beta-N-acetylglucosaminidase (2016), BMC Microbiol., 16, 261 .
[Keembiyehetty 2015] Keembiyehetty, C.; Love, D.C.; Harwood, K.R.; Gavrilova, O.; Comly, M.E.; Hanover, J.A. Conditional knock-out reveals a requirement for O-linked N-acetylglucosaminase (O-GlcNAcase) in metabolic homeostasis (2015), J. Biol. Chem., 290, 7097-7113 .
[Akan 2016] Akan, I.; Love, D.C.; Harwood, K.R.; Bond, M.R.; Hanover, J.A. Drosophila O-GlcNAcase deletion globally perturbs chromatin O-GlcNAcylation (2016), J. Biol. Chem., 291, 9906-9919 .
[Elsen 2017] Elsen, N.L.; Patel, S.B.; Ford, R.E.; Hall, D.L.; Hess, F.; Kandula, H.; Kornienko, M.; Reid, J.; Selnick, H.; Shipman, J.M.; Sharma, S.; Lumb, K.J.; Soisson, S.M.; Klein, D.J. Insights into activity and inhibition from the crystal structure of human O-GlcNAcase (2017), Nat. Chem. Biol., 13, 613-615 .
[Selvan 2017] Selvan, N.; Williamson, R.; Mariappa, D.; Campbell, D.G.; Gourlay, R.; Ferenbach, A.T.; Aristotelous, T.; Hopkins-Navratilova, I.; Trost, M.; van Aalten, D.M.F. A mutant O-GlcNAcase enriches Drosophila developmental regulators (2017), Nat. Chem. Biol., 13, 882-887 .
[Li 2017] Li, B.; Li, H.; Hu, C.W.; Jiang, J. Structural insights into the substrate binding adaptability and specificity of human O-GlcNAcase (2017), Nat. Commun., 8, 666 .